EC 4.1.1.105: L-tryptophan decarboxylase

Reaction catalysed:
- L-tryptophan + H(+) = tryptamine + CO2
Comments:
- The enzyme has been characterized from bacteria, plants, and fungi.
- Unlike EC 4.1.1.28 this enzyme is specific for L-typtophan.
Class: Lyases (EC 4.-.-.-) > Carbon-carbon lyases (EC 4.1.-.-) > Carboxy-lyases (EC 4.1.1.-)
Rhea reactions: L-tryptophan + H(+) = tryptamine + CO2 (RHEA:30339)
Cofactors recorded on its proteins: pyridoxal 5'-phosphate (6)
Pathways recorded on its proteins:
- Secondary metabolite biosynthesis (2)
- Alkaloid biosynthesis (1)

Swiss-Prot proteins (8 in 6 organisms):
- Camptotheca acuminata (Happy tree): TDC1 (P93082), TDC2 (P93083)
- Clostridium sporogenes (strain ATCC 15579): CLOSPO_02083 (J7SZ64)
- Mediterraneibacter gnavus (strain ATCC 29149 / DSM 114966 / JCM 6515 / VPI C7-9) (Ruminococcus gnavus): RUMGNA_01526 (A7B1V0)
- Penicillium expansum (Blue mold rot fungus): cnsB (A0A0A2IDH4)
- Psilocybe cubensis (Psychedelic mushroom) (Stropharia cubensis): PcncAAAD (A0A4P1LYB6), psiD (P0DPA6)
- Psilocybe cyanescens: psiD (A0A286LEZ8)
